Orthoform
KEGG compound C14171
Also called: Orthocaine

Properties
- Formula: C8H9NO3
- Exact mass: 167.0582
- Mol weight: 167.16

Pathways
- Local analgesics (map07015)

Cross-references
- CAS: 536-25-4
- PubChem: 7846983
- NIKKAJI: J54.519H
